Zhuang2011 - Ecoli FBA with membrane economics (BioModels MODEL1105030000): Folate Metabolism
Organism: Escherichia coli
6 reactions and 8 genes.

1. formyltetrahydrofolate deformylase, EC 3.5.1.10
   10-Formyltetrahydrofolate + H2O → Formate + H + 5-6-7-8-Tetrahydrofolate  (cytoplasm)
   Genes: purU

2. Glycine Cleavage System, EC 1.4.4.2, 1.8.1.4, 2.1.2.10
   Glycine + Nicotinamide-adenine-dinucleotide + 5-6-7-8-Tetrahydrofolate → CO2 + 5-10-Methylenetetrahydrofolate + Nicotinamide-adenine-dinucleotide--reduced + Ammonium  (cytoplasm)
   Genes: gcvH and gcvP and gcvT and lpd

3. methylenetetrahydrofolate dehydrogenase NADP, EC 1.5.1.5
   5-10-Methylenetetrahydrofolate + Nicotinamide-adenine-dinucleotide-phosphate ⇌ 5-10-Methenyltetrahydrofolate + Nicotinamide-adenine-dinucleotide-phosphate--reduced  (cytoplasm)
   Genes: folD

4. methenyltetrahydrofolate cyclohydrolase, EC 1.5.1.15, 3.5.4.9
   H2O + 5-10-Methenyltetrahydrofolate ⇌ 10-Formyltetrahydrofolate + H  (cytoplasm)
   Genes: folD

5. 5 10 methylenetetrahydrofolate reductase NADH, EC 1.5.1.20
   2 H + 5-10-Methylenetetrahydrofolate + Nicotinamide-adenine-dinucleotide--reduced → 5-Methyltetrahydrofolate + Nicotinamide-adenine-dinucleotide  (cytoplasm)
   Genes: metF

6. Glycolaldehyde dehydrogenase, EC 1.2.1.21
   Glycolaldehyde + H2O + Nicotinamide-adenine-dinucleotide → Glycolate + 2 H + Nicotinamide-adenine-dinucleotide--reduced  (cytoplasm)
   Genes: aldA